Caption: Nascent glycoproteins interact with the ER-resident chaperone calnexin (CNX) where they are either folded correctly and are released for subsequent trafficking to the Golgi apparatus (1) or in the case of misfolded proteins, re-enter the calnexin cycle in an attempt to facilitate their maturation. If folding remains unproductive, the substrate becomes the target for demannosylation by ER α-mannosidase I to a Man8GlcNac2 form (2). The trimmed mannose structure is recognized by EDEM and displaced from the CNX cycle (3). Further demannosylation to a Man5 or Man6 form occurs by the actions of either ER resident mannosidases (α-mannosidase I or possibly EDEM3), or in the case of cycling between the ER and the Golgi apparatus, Golgi Mannosidase I (4). By analogy to Yos9p, these lower mannose structures may be part of the signal recognized by XTP3-B and OS-9 (5). OS-9 scaffolds the ER chaperones GRP94 and BiP which may also help to prevent aggregation or facilitate unfolding of the substrate. OS-9/XTP3-B complexes bound to substrate subsequently interact with the lumenal domain of SEL1L (potentially through their MRH domains) which may facilitate the release of substrate in the case of OS-9 (6). XTP3-B forms a stable ternary complex with SEL1L and Hrd1 (7). For OS-9, binding to SEL1L displaces GRP94 and the substrate is transferred to the Hrd1-SEL1L complex (8). The final step is release of OS-9 and dislocation of the substrate by the dislocation apparatus and subsequent ubiquitination in the cytoplasm (9). In an alternative pathway, misfolded, non-glycosylated proteins may also enter this pathway, perhaps through interactions with XTP3-B (10).
Paper: OS-9 and GRP94 deliver mutant α1-antitrypsin to the Hrd1-SEL1L ubiquitin ligase complex for ERAD. John C. Christianson, et al. Nat Cell Biol. 2008 Mar;10(3):272-282. PMC2757077, F7
Pathway figure: OS-9 and GRP94 deliver mutant A1-antitrypsin to the Hrd1-SEL1L ubiquitin ligase complex for ERAD
